Regulated entity: 3-hydroxy-N(6),N(6),N(6)-trimethyl-L-lysine
Type: small molecule
Organism: Homo sapiens
Identifier: CHEBI:15786

Curated causal relations that act on it:
1. TMLHE (Trimethyllysine dioxygenase, mitochondrial) up-regulates the quantity of 3-hydroxy-N(6),N(6),N(6)-trimethyl-L-lysine (small molecule) by chemical modification.
  Evidence (PMID 11431483; Homo sapiens): Epsilon-N-Trimethyllysine hydroxylase (EC ) is the first enzyme in the biosynthetic pathway of l-carnitine and catalyzes the formation of beta-hydroxy-N-epsilon-trimethyllysine from epsilon-N-trimethyllysine, a reaction dependent on alpha-ketoglutarate, Fe(2+), and oxygen.
2. N(6),N(6),N(6)-trimethyl-L-lysine (small molecule) up-regulates the quantity of 3-hydroxy-N(6),N(6),N(6)-trimethyl-L-lysine (small molecule) as its precursor.
  Evidence (PMID 11431483; Homo sapiens): Epsilon-N-Trimethyllysine hydroxylase (EC ) is the first enzyme in the biosynthetic pathway of l-carnitine and catalyzes the formation of beta-hydroxy-N-epsilon-trimethyllysine from epsilon-N-trimethyllysine, a reaction dependent on alpha-ketoglutarate, Fe(2+), and oxygen.
3. SHMT1 (Serine hydroxymethyltransferase, cytosolic) down-regulates the quantity of 3-hydroxy-N(6),N(6),N(6)-trimethyl-L-lysine (small molecule) by chemical modification.
  Evidence (PMID 11802770; Homo sapiens): HTMLA might be identical to serine hydroxymethyltransferase (SHMT; EC 2.1.2.1), since it has been shown that SHMT purified from rabbit liver acts upon HTML, yielding TMABA and glycine.